Organism: Homo sapiens

Steps in order:

1. GMP + H2O → guanosine + phosphate
Inputs: H2O + GMP
Outputs: guanosine + phosphate
Compartment: cytosol
Catalyst: cN-II (EC 3.1.3.5)
Where:
  cN-II = complex of 4 Cytosolic purine 5'-nucleotidase (NT5C2)
Evidence (PubMed): 10766785
Next: step 2

2. guanosine + phosphate ↔ alpha-D-ribose-1-phosphate + guanine
This enzyme catalyzes cleavage of the glycosidic bond of purine ribonucleosides (and also of purine deoxyribonucleosides) in the presence of phosphate which acts as a second substrate, producing the purine base and alpha-D-ribose-1-phosphate. This phosphorolysis is reversible with the natural substrates of the enzyme (reviewed in (PMID 11337031)). Unlike the prokaryotic enzyme, adenosine is not a natural substrate for mammalian purine nucleoside phosphorylase (in (PMID 12180982)). xanthosine has been shown to be a substrate for phosphorolysis by mammalian purine nucleoside phosphorylase, but it had a higher Km than guanosine at the pHs tested (PMID 12180982) and reviewed in (PMID 15218545).
Inputs: guanosine + phosphate
Outputs: guanine + alpha-D-ribose-1-phosphate
Reversible.
Compartment: cytosol
Catalyst: PNP (EC 2.4.2.1)
Where:
  PNP = complex of 2 purine nucleoside phosphorylase subunit (PNP)
Evidence (PubMed): 114517
Next: step 3

3. guanine + H2O → ammonia + xanthine
In mammals this enzyme reaction of purine catabolism is considered to be physiologically irreversible in the left to right direction. The production of xanthine and ammonia prevent reutilization of the guanine base (in (PMID 10075721)). The apparent Km for guanine was determined at pH 6.0. iodoacetate was a weaker inhibitor of the enzyme than phmb (PMID 3966794). The pH optimum of the recombinant enzyme was 7.0 and the Km for guanine was 9.5 μM (PMID 10075721).
Inputs: guanine + H2O
Outputs: ammonia + xanthine
Compartment: cytosol
Catalyst: GAH (GDA) [intracellular] | GAH with cofactor Zn2+; inhibited by p-hydroxymercuribenzoate; inhibited by 5-amino-4-imidazolecarboxyamide; activated by Mn2+ (EC 3.5.4.3)
Where:
  GAH = complex of 2 GAH (GDA)
  p-hydroxymercuribenzoate = p-hydroxymercuribenzoic acid
  5-amino-4-imidazolecarboxyamide = 5-aminoimidazole-4-carboxamide
Evidence (PubMed): 3966794, 10075721, 2372926
Next: step 4

4. xanthine + NAD+ + H2O → urate + NADH + H+
Inputs: xanthine + H2O + NAD+
Outputs: NADH + H+ + urate
Compartment: cytosol
Catalyst: XD (EC 1.17.1.4)
Where:
  urate = 7,9-dihydro-1H-purine-2,6,8(3H)-trione
  XD = complex of 2 XD (XDH)
Evidence (PubMed): 6094556

Genes (4): GDA, NT5C2, PNP, XDH

These steps make up the pathway: guanosine nucleotides degradation III
HumanCyc (Pathway Commons 12) PWY-6608